Receptor: Ccr1l1
Organism: Mus musculus
Protein name: C-C chemokine receptor 1-like protein 1

Ligands in cell-cell communication lists:
- Ccl3 (C-C motif chemokine 3): listed by CellChatDB v2; CCL signalling; secreted signaling; KEGG: mmu04060
- Ccl5 (C-C motif chemokine 5): listed by CellChatDB v2; CCL signalling; secreted signaling; KEGG: mmu04060
- Ccl6 (C-C motif chemokine 6): listed by CellChatDB v2; CCL signalling; secreted signaling; KEGG: mmu04060
- Ccl7 (C-C motif chemokine 7): listed by CellChatDB v2; CCL signalling; secreted signaling; KEGG: mmu04060
- Ccl8 (C-C motif chemokine 8): listed by CellChatDB v2; CCL signalling; secreted signaling; KEGG: mmu04060
- Ccl9 (C-C motif chemokine 9): listed by CellChatDB v2; CCL signalling; secreted signaling; KEGG: mmu04060